References for The Import Subunit A of the Insecticidal Toxin Complex (ITC-A) Family (TC 1.C.107)
============================================================

Bedford, M.T. and S.G. Clarke. (2009). Protein arginine methylation in mammals: who, what, and why. Mol. Cell 33: 1-13.
Deng, X., L. Gu, C. Liu, T. Lu, F. Lu, Z. Lu, P. Cui, Y. Pei, B. Wang, S. Hu, and X. Cao. (2010). Arginine methylation mediated by the Arabidopsis homolog of PRMT5 is essential for proper pre-mRNA splicing. Proc. Natl. Acad. Sci. USA 107: 19114-19119.
Gatsogiannis, C., A.E. Lang, D. Meusch, V. Pfaumann, O. Hofnagel, R. Benz, K. Aktories, and S. Raunser. (2013). A syringe-like injection mechanism in Photorhabdus luminescens toxins. Nature 495: 520-523.
Gatsogiannis, C., F. Merino, D. Prumbaum, D. Roderer, F. Leidreiter, D. Meusch, and S. Raunser. (2016). Membrane insertion of a Tc toxin in near-atomic detail. Nat Struct Mol Biol. [Epub: Ahead of Print]
Gonsalvez, G.B., T.K. Rajendra, L. Tian, and A.G. Matera. (2006). The Sm-protein methyltransferase, dart5, is essential for germ-cell specification and maintenance. Curr. Biol. 16: 1077-1089.
Hong, S., H.R. Song, K. Lutz, R.A. Kerstetter, T.P. Michael, and C.R. McClung. (2010). Type II protein arginine methyltransferase 5 (PRMT5) is required for circadian period determination in Arabidopsis thaliana. Proc. Natl. Acad. Sci. USA 107: 21211-21216.
Hurst, M.R., T.R. Glare, T.A. Jackson, and C.W. Ronson. (2000). Plasmid-located pathogenicity determinants of Serratia entomophila, the causal agent of amber disease of grass grub, show similarity to the insecticidal toxins of Photorhabdus luminescens. J. Bacteriol. 182: 5127-5138.
Landsberg, M.J., S.A. Jones, R. Rothnagel, J.N. Busby, S.D. Marshall, R.M. Simpson, J.S. Lott, B. Hankamer, and M.R. Hurst. (2011). 3D structure of the Yersinia entomophaga toxin complex and implications for insecticidal activity. Proc. Natl. Acad. Sci. USA 108: 20544-20549.
Matylitsky, J., A. Krieg, J. Schumacher, J. Borho, H. Barth, and P. Papatheodorou. (2024). Inhibition of Clostridioides difficile toxins TcdA and TcdB by the amiodarone derivative dronedarone. Naunyn Schmiedebergs Arch Pharmacol 397: 9877-9885.
Nishida, K.M., T.N. Okada, T. Kawamura, T. Mituyama, Y. Kawamura, S. Inagaki, H. Huang, D. Chen, T. Kodama, H. Siomi, and M.C. Siomi. (2009). Functional involvement of Tudor and dPRMT5 in the piRNA processing pathway in Drosophila germlines. EMBO. J. 28: 3820-3831.
Sanchez, S.E., E. Petrillo, E.J. Beckwith, X. Zhang, M.L. Rugnone, C.E. Hernando, J.C. Cuevas, M.A. Godoy Herz, A. Depetris-Chauvin, C.G. Simpson, J.W. Brown, P.D. Cerdán, J.O. Borevitz, P. Mas, M.F. Ceriani, A.R. Kornblihtt, and M.J. Yanovsky. (2010). A methyl transferase links the circadian clock to the regulation of alternative splicing. Nature 468: 112-116.
Wysocka, J., C.D. Allis, and S. Coonrod. (2006). Histone arginine methylation and its dynamic regulation. Front Biosci 11: 344-355.